EC 3.5.3.22: proclavaminate amidinohydrolase (BRENDA)
Reaction: amidinoproclavaminate + H2O = proclavaminate + Urea
Class: Hydrolases > Acting on carbon-nitrogen bonds, other than peptide bonds > In linear amidines
Synonyms: PAH, PAH2, proclavaminate amidino hydrolase, proclavaminate amidinohydrolase, Proclavaminic acid amidino hydrolase, proclavaminic acid amidino hydrolaseproclavaminic acid amidino hydrolase
KEGG pathways: Biosynthesis of secondary metabolites
MetaCyc pathways: clavulanate biosynthesis

Protein in Streptomyces clavuligerus: studied in [Wu 1995, Jensen 1999, Aidoo 1994, Elson 1993, Elkins 2002, Jnawali 2011]; strain ATCC 27064 [Song 2008]; pah2 (B5GLC8), pah (P0DJQ3) [Shrestha 2017]
Reaction and mechanism in Streptomyces clavuligerus: amidinoproclavaminate + H2O = proclavaminate + urea (forms part of the pathway for the biosynthesis of the beta-lactamase inhibitor clavulanate in Streptomyces clavuligerus, it carries out an intermediary reaction between the first reaction of EC 1.14.11.21, clavaminate synthase, and the second and third reactions of that enzyme, overview) [Jensen 1999]; amidinoproclavaminate + H2O = proclavaminate + urea (mechanism) [Elson 1993]
Natural substrates and products in Streptomyces clavuligerus: guanidinoproclavaminic acid + H2O -> proclavaminic acid + urea (involved in clavulanic acid biosynthesis) [Wu 1995]; guanidinoproclavaminic acid + H2O -> proclavaminic acid + urea (the enzyme is involved in clavulanic acid biosynthesis) [Shrestha 2017]
Substrates and products in Streptomyces clavuligerus: deoxyguanidinoproclavaminic acid + H2O -> deoxyproclavaminic acid + urea [Wu 1995]; guanidinoproclavaminic acid + H2O -> proclavaminic acid + urea (best substrate) [Wu 1995]; no substrate inhibition observed, no substrate: D-arginine, L-arginine, N-acetyl-L-arginine [Wu 1995]; no detectable arginase activity [Jensen 1999]; deoxyguanidinoproclavaminic acid + H2O -> deoxyproclavaminic acid + urea (hydrolyzed much less rapidly than guanidinoproclavamic acid) [Elson 1993]; guanidinoproclavaminic acid + H2O -> proclavaminic acid + urea (best substrate; product: natural product is 2S,3R enantiomer) [Elson 1993]; guanidinoproclavaminic acid + H2O -> proclavaminic acid + urea (i.e. 3-hydroxy-5-guanidino-2-(2-oxoazetidin-1-yl)pentanoic acid, probably 2S,3R enantiomer; product: natural product is 2S,3R enantiomer) [Elson 1993]; no substrate: arginine [Elson 1993]; (3R)-hydroxy-N-acetyl-L-arginine + H2O -> ? [Elkins 2002]; N-acetyl-L-arginine + H2O -> ? [Elkins 2002]; guanidinoproclavaminic acid + H2O -> proclavaminic acid + urea [Song 2008]
Metals and ions in Streptomyces clavuligerus: Mn2+ (enhances activity) [Elson 1993]; Co2+ (preferred metal activator) [Elkins 2002]; Mn2+ (50% of the activity with Co2+ as activator) [Elkins 2002]; no activation by Ca2+, Fe2+ and Zn2+ [Elkins 2002]; Ni2+ (50% of the activity with Co2+ as activator) [Elkins 2002]
KM in Streptomyces clavuligerus: 12 mM for (3R)-hydroxy-N-acetyl-L-arginine (pH 9.0, 37°C) [Elkins 2002]; 30 mM for N-acetyl-L-arginine (pH 9.0, 37°C) [Elkins 2002]
Function in Streptomyces clavuligerus: metabolism (the enzyme is involved in clavulanic acid biosynthesis) [Shrestha 2017]
Expression in Streptomyces clavuligerus: up-regulated (transcription of pah2 is increased in transformants over-expressing pah2) [Jnawali 2011]
Variants in Streptomyces clavuligerus: overexpression as fusion to maltose-binding protein [Wu 1995]
Subunits in Streptomyces clavuligerus: x * 34000, SDS-PAGE [Wu 1995]; x * 33300, deduced from gene sequence [Aidoo 1994]; x * 33000, SDS-PAGE [Elson 1993]; hexamer (6 * 33401) [Elkins 2002]
Molecular weight in Streptomyces clavuligerus: 34000 Da (x * 34000, SDS-PAGE) [Wu 1995]; 33300 Da (x * 33300, deduced from gene sequence) [Aidoo 1994]; 33000 Da (x * 33000, SDS-PAGE) [Elson 1993]; 33401 Da (6 * 33401) [Elkins 2002]; 199500 Da (gel filtration) [Elkins 2002]
pH optimum in Streptomyces clavuligerus: 9 (assay at) [Wu 1995]
Temperature optimum in Streptomyces clavuligerus: 37 °C (assay at) [Wu 1995]
Crystal structure in Streptomyces clavuligerus: hanging-drop vapour-diffusion method, crystal structures of the enzyme at 1.75 A and 2.45 A resolution. Crystals belong to space group P2(1), with unit cell dimensions a = 95.4 A, b = 81.9 A, c = 118.6 A beta = 95.5°, but following transfer into the sucrose solution they belong to C2, with unit cell dimensions a = 140.0 A, b = 79.0 A, c = 93.5 A and beta = 124.0° [Elkins 2002]
Cloning in Streptomyces clavuligerus: expressed in Streptomyces clavuligerus strain SMF5704 [Song 2008]; amplified from Streptomyces clavuligerus genomic DNA. Cloned in the pSET152 integration and pIBR25 expression vectors containing the strong ermE promoter. Plasmids are introduced into Streptomyces clavuligerus by protoplast transformation [Jnawali 2011]; expression in Streptomyces venezuelae [Shrestha 2017]; Streptomyces venezuelae YJ028 is utilized as the heterologous host for the expression of four structural clavulanic acid biosynthesis genes, which encode carboxyethylarginine synthase (ceas2), beta-lactam synthetase (bls2), clavaminate synthase (cas2), and proclavaminate amidinohydrolase (pah2). The genes are cloned into pIBR25 expression vector containing ermE promoter to generate pBS4. The cas2 gene is also cloned into pSET152 to generate pCas2. It is then integrated into the genome of Streptomyces venezuelae YJ028 [Shrestha 2017]
Purification in Streptomyces clavuligerus: recombinant enzyme [Wu 1995]
Application in Streptomyces clavuligerus: synthesis (clavulanic acid intermediates: deoxygaunidinoproclavaminic acid, guanidinoproclavaminic acid, and dihydroclavaminic acid are heterologously produced in Streptomyces venezuelae recombinant using four sets of early genes from the clavulanic acid biosynthetic pathway) [Shrestha 2017]; synthesis (expression of four structural clavulanic acid biosynthesis genes, which encode carboxyethylarginine synthase (Ceas2), beta-lactam synthetase (Bls2), clavaminate synthase (Cas2), and proclavaminate amidinohydrolase (Pah2), in Streptomyces venezuelae enables production of clavulanic acid intermediates deoxygaunidinoproclavaminic acid, guanidinoproclavaminic acid, and dihydroclavaminic acid) [Shrestha 2017]
Names used in Streptomyces clavuligerus: proclavaminic acid amidino hydrolaseproclavaminic acid amidino hydrolase [Elkins 2002]; PAH [Song 2008]; proclavaminate amidino hydrolase [Song 2008]; PAH2 [Jnawali 2011, Shrestha 2017]; proclavaminate amidinohydrolase [Jnawali 2011]

References:
[Wu 1995] Wu, T.K.; Busby, R.W.; Houston, T.A.; McIlwaine, D.B.; Egan, L.A.; Townsend, C.A. Identification, cloning, sequencing, and overexpression of the gene encoding proclavaminate amidino hydrolase and characterization of protein function in clavulanic acid biosynthesis (1995), J. Bacteriol., 177, 3714-3720.
[Jensen 1999] Jensen, S.E.; Paradkar, A.S. Biosynthesis and molecular genetics of clavulanic acid (1999), Antonie van Leeuwenhoek, 75, 125-133.
[Aidoo 1994] Aidoo, K.A.; Wong, A.; Alexander, D.C.; Rittamer, R.A.R.; Jensen, S.E. Cloning, sequencing and disruption of a gene from Streptomyces clavuligerus involved in clavulanic acid biosynthesis (1994), Gene, 147, 41-46.
[Elson 1993] Elson, S.W.; Baggaley, K.H.; Davison, M.; Fulston, M.; Nicholson, N.H.; Risbridger, G.D.; Tyler, J.W. The identification of three new biosynthetic intermediates and one further biosynthetic enzyme in the clavulanic acid pathway (1993), J. Chem. Soc. Chem. Commun., 1993, 1212-1214.
[Elkins 2002] Elkins, J.M.; Clifton, I.J.; Hernandez, H.; Doan, L.X.; Robinson, C.V.; Schofield, C.J.; Hewitson, K.S. Oligomeric structure of proclavaminic acid amidino hydrolase: evolution of a hydrolytic enzyme in clavulanic acid biosynthesis (2002), Biochem. J., 366, 423-434.
[Song 2008] Song, J.Y. ; Kim, E.S.; Kim, D.W.; Jensen, S.E.; Lee, K.J. Functional effects of increased copy number of the gene encoding proclavaminate amidino hydrolase on clavulanic acid production in Streptomyces clavuligerus ATCC 27064 (2008), J. Microbiol. Biotechnol., 18, 417-426.
[Jnawali 2011] Jnawali, H.N.; Yoo, J.C.; Sohng, J.K. Improvement of clavulanic acid production in Streptomyces clavuligerus by genetic manipulation of structural biosynthesis genes (2011), Biotechnol. Lett., 33, 1221-1226.
[Shrestha 2017] Shrestha, B.; Dhakal, D.; Darsandhari, S.; Pandey, R.; Pokhrel, A.; Jnawali, H.; Sohng, J. Heterologous production of clavulanic acid intermediates in Streptomyces venezuelae (2017), Biotechnol. Bioprocess Eng., 22, 359-365 .